Organism: Homo sapiens
Source: TCDB, family

Members (7):
AGRN, NRXN1, NRXN2, NRXN3, SPARC, SPARCL1, TMEFF1

Category: TM9 or Phg1 Targeting Receptor (Phg1)